MNXR129452: reaction in the MetaNetX namespace

Reaction: 2 Peptide (MNXM1104003) = Immunoglobulin G1 (MNXM167984) + H2O (WATER)
Not balanced or not checked.
Compounds:
- Peptide (MNXM1104003; sabiorkM:2562), C4H6N2O3*2, charge 0, SMILES [*]C(N)C(=O)NC([*])C(=O)O
- Immunoglobulin G1 (MNXM167984; sabiorkM:24955)
- H2O (WATER; mnx:WATER), H2O, charge 0, SMILES [H]O[H]

The same reaction in each source database:
- SABIO-RK 10114: H2O + Immunoglobulin G1 = 2 Peptide
